A lipid-related gene of Macaca mulatta (LIPID MAPS Proteome Database).

KEGG pathways: Cholecalciferol biosynthesis; Metabolic pathways; Steroid biosynthesis; Tuberculosis
GO function: calcidiol 1-monooxygenase activity (IEA); heme binding (IEA); iron ion binding (IEA)
GO process: G1 to G0 transition (IEA); bone mineralization (IEA); calcium ion homeostasis (IEA); calcium ion transport (IEA); decidualization (IEA); negative regulation of calcidiol 1-monooxygenase activity (IEA); negative regulation of cell growth (IEA); negative regulation of cell proliferation (IEA); positive regulation of keratinocyte differentiation (IEA); positive regulation of vitamin D 24-hydroxylase activity (IEA); positive regulation of vitamin D receptor signaling pathway (IEA); regulation of bone mineralization (IEA); response to estrogen (IEA); response to interferon-gamma (IEA); response to lipopolysaccharide (IEA); response to vitamin D (IEA); vitamin D catabolic process (IEA)
GO component: mitochondrion (IEA)
Domains: Cytochrome P450; Cytochrome P450, E-class, group I; Cytochrome P450, conserved site

Together, these records describe CYP27B1, cytochrome P450, family 27, subfamily B, polypeptide 1 (Macaca mulatta).